ochratoxin A (part 7 of 7)
Homo sapiens, Comparative Toxicogenomics Database, MeSH C025589

- [ochratoxin A results in increased negative regulation of histone H3-K9 acetylation] which results in decreased expression of PYCR1 mRNA, in Kidney Tubules, Proximal, Cell Line (PMID 30559759)
- [ochratoxin A results in increased negative regulation of histone H3-K9 acetylation] which results in decreased expression of RNF144B mRNA, in Kidney Tubules, Proximal, Cell Line (PMID 30559759)
- [ochratoxin A results in increased negative regulation of histone H3-K9 acetylation] which results in decreased expression of RUNX2 mRNA, in Kidney Tubules, Proximal, Cell Line (PMID 30559759)
- [ochratoxin A results in increased negative regulation of histone H3-K9 acetylation] which results in decreased expression of SARS1 mRNA, in Kidney Tubules, Proximal, Cell Line (PMID 30559759)
- [ochratoxin A results in increased negative regulation of histone H3-K9 acetylation] which results in decreased expression of SLC1A4 mRNA, in Kidney Tubules, Proximal, Cell Line (PMID 30559759)
- [ochratoxin A results in increased negative regulation of histone H3-K9 acetylation] which results in decreased expression of SLC1A5 mRNA, in Kidney Tubules, Proximal, Cell Line (PMID 30559759)
- [ochratoxin A results in increased negative regulation of histone H3-K9 acetylation] which results in decreased expression of SLC39A6 mRNA, in Kidney Tubules, Proximal, Cell Line (PMID 30559759)
- [ochratoxin A results in increased negative regulation of histone H3-K9 acetylation] which results in decreased expression of SLC6A9 mRNA, in Kidney Tubules, Proximal, Cell Line (PMID 30559759)
- [ochratoxin A results in increased negative regulation of histone H3-K9 acetylation] which results in decreased expression of SLC7A11 mRNA, in Kidney Tubules, Proximal, Cell Line (PMID 30559759)
- [ochratoxin A results in increased negative regulation of histone H3-K9 acetylation] which results in decreased expression of SLFN5 mRNA, in Kidney Tubules, Proximal, Cell Line (PMID 30559759)
- [ochratoxin A results in increased negative regulation of histone H3-K9 acetylation] which results in decreased expression of SQSTM1 mRNA, in Kidney Tubules, Proximal, Cell Line (PMID 30559759)
- [ochratoxin A results in increased negative regulation of histone H3-K9 acetylation] which results in decreased expression of SRPRA mRNA, in Kidney Tubules, Proximal, Cell Line (PMID 30559759)
- [ochratoxin A results in increased negative regulation of histone H3-K9 acetylation] which results in decreased expression of TNFAIP3 mRNA, in Kidney Tubules, Proximal, Cell Line (PMID 30559759)
- [ochratoxin A results in increased negative regulation of histone H3-K9 acetylation] which results in decreased expression of TP53INP1 mRNA, in Kidney Tubules, Proximal, Cell Line (PMID 30559759)
- [ochratoxin A results in increased negative regulation of histone H3-K9 acetylation] which results in decreased expression of UBAP2L mRNA, in Kidney Tubules, Proximal, Cell Line (PMID 30559759)
- [ochratoxin A results in increased negative regulation of histone H3-K9 acetylation] which results in decreased expression of VPS50 mRNA, in Kidney Tubules, Proximal, Cell Line (PMID 30559759)
- [ochratoxin A results in increased negative regulation of histone H3-K9 acetylation] which results in decreased expression of WARS1 mRNA, in Kidney Tubules, Proximal, Cell Line (PMID 30559759)
- [ochratoxin A results in increased negative regulation of histone H3-K9 acetylation] which results in decreased expression of WIPF1 mRNA, in Kidney Tubules, Proximal, Cell Line (PMID 30559759)
- [ochratoxin A results in increased negative regulation of histone H3-K9 acetylation] which results in decreased expression of XDH mRNA, in Kidney Tubules, Proximal, Cell Line (PMID 30559759)
- [ochratoxin A results in increased negative regulation of histone H3-K9 acetylation] which results in decreased expression of ZNF195 mRNA, in Kidney Tubules, Proximal, Cell Line (PMID 30559759)
- [ochratoxin A co-treated with Citrinin] results in increased negative regulation of mitotic cell cycle, in HEK293 Cells (PMID 30428381)
- ochratoxin A results in increased negative regulation of mitotic cell cycle, in Stomach, Epithelial Cells, Cell Line, Transformed (PMID 24525463)
- ochratoxin A results in increased negative regulation of mitotic cell cycle, in Kidney Tubules, Proximal, Cell Line (PMID 28286205)
- ochratoxin A results in increased negative regulation of mitotic cell cycle, in HEK293 Cells (PMID 30428381)
- ochratoxin A results in increased negative regulation of mitotic cell cycle, in Caco-2 Cells (PMID 30763683)
- ochratoxin A results in increased negative regulation of mitotic cell cycle, in Astrocytes, Cell Line, Transformed (PMID 31154016)
- ochratoxin A results in increased negative regulation of mitotic cell cycle, in HEK293 Cells, Mitochondria (PMID 31678613)
- RAD51 protein inhibits the reaction [ochratoxin A results in increased negative regulation of mitotic cell cycle], in Stomach, Epithelial Cells, Cell Line, Transformed (PMID 24525463)
- ochratoxin A results in increased negative regulation of phosphatidylinositol 3-kinase activity, in Kidney Tubules, Proximal, Epithelial Cells, Cell Line, Transformed (PMID 34101318)
- ochratoxin A results in increased negative regulation of pyruvate kinase activity, in Gastric Mucosa, Cell Line, Transformed (PMID 32835834)
- ochratoxin A results in increased negative regulation of reactive oxygen species biosynthetic process, in Bone Marrow, Cell Line, Tumor (PMID 37633472)
- ochratoxin A results in increased negative regulation of superoxide dismutase activity, in Kidney Tubules, Proximal, Epithelial Cells, Cell Line, Transformed (PMID 34101318)
- ochratoxin A results in increased nitric oxide production involved in inflammatory response, in Leukocytes, Mononuclear, Cells, Cultured (PMID 25532488)
- Quercetin inhibits the reaction [ochratoxin A results in increased nitric oxide production involved in inflammatory response], in Leukocytes, Mononuclear, Cells, Cultured (PMID 25532488)
- 4-phenylbutyric acid inhibits the reaction [ochratoxin A results in increased positive regulation of apoptotic process], in Epithelium (PMID 36058351)
- Acetylcysteine inhibits the reaction [ochratoxin A results in increased positive regulation of apoptotic process], in Epithelium (PMID 36058351)
- ochratoxin A analog results in increased positive regulation of apoptotic process, in Kidney Tubules, Proximal, Epithelial Cells, Cells, Cultured (PMID 27422291)
- ochratoxin A results in increased positive regulation of apoptotic process, in Kidney Tubules, Proximal, Epithelial Cells, Cells, Cultured (PMID 27422291)
- ochratoxin A results in increased positive regulation of apoptotic process, in Kidney Tubules, Proximal, Epithelial Cells, Cell Line, Transformed (PMID 34101318)
- ochratoxin A results in increased positive regulation of apoptotic process, in Epithelium (PMID 36058351)
- 4-phenylbutyric acid inhibits the reaction [ochratoxin A results in increased positive regulation of autophagy in response to ER overload], in Epithelium (PMID 36058351)
- Acetylcysteine inhibits the reaction [ochratoxin A results in increased positive regulation of autophagy in response to ER overload], in Epithelium (PMID 36058351)
- ochratoxin A results in increased positive regulation of autophagy in response to ER overload, in Epithelium (PMID 36058351)
- ochratoxin A analog results in increased positive regulation of cell death, in Kidney, Cell Line (PMID 27422291)
- ochratoxin A results in increased positive regulation of cell death, in Leukocytes, Mononuclear, Cells, Cultured (PMID 25532488)
- ochratoxin A results in increased positive regulation of cell death, in Kidney, Cell Line (PMID 27422291)
- Quercetin inhibits the reaction [ochratoxin A results in increased positive regulation of cell death], in Leukocytes, Mononuclear, Cells, Cultured (PMID 25532488)
- ochratoxin A analog results in increased positive regulation of collagen biosynthetic process, in Kidney Tubules, Proximal, Epithelial Cells, Cells, Cultured (PMID 27422291)
- ochratoxin A results in increased positive regulation of collagen biosynthetic process, in Kidney Tubules, Proximal, Epithelial Cells, Cells, Cultured (PMID 27422291)
- ochratoxin A results in increased positive regulation of endoplasmic reticulum unfolded protein response, in Epithelium (PMID 36058351)
- ochratoxin A results in decreased positive regulation of glutathione peroxidase activity, in Leukocytes, Mononuclear, Cells, Cultured (PMID 25532488)
- Quercetin inhibits the reaction [ochratoxin A results in decreased positive regulation of glutathione peroxidase activity], in Leukocytes, Mononuclear, Cells, Cultured (PMID 25532488)
- ochratoxin A results in increased positive regulation of glycolytic process, in Gastric Mucosa, Cell Line, Transformed (PMID 32835834)
- [ochratoxin A results in increased positive regulation of glycolytic process] which results in decreased abundance of Glucose, in Gastric Mucosa, Cell Line, Transformed (PMID 32835834)
- [ochratoxin A results in increased positive regulation of glycolytic process] which results in increased abundance of Adenosine Triphosphate, in Gastric Mucosa, Cell Line, Transformed (PMID 32835834)
- [ochratoxin A results in increased positive regulation of glycolytic process] which results in increased abundance of Lactic Acid, in Gastric Mucosa, Cell Line, Transformed (PMID 32835834)
- ochratoxin A results in increased positive regulation of histone H3-K9 acetylation, in Kidney Tubules, Proximal, Cell Line (PMID 30559759)
- [ochratoxin A results in increased positive regulation of histone H3-K9 acetylation] which results in increased expression of BAX mRNA, in Kidney Tubules, Proximal, Cell Line (PMID 30559759)
- [ochratoxin A results in increased positive regulation of histone H3-K9 acetylation] which results in increased expression of BCAT1 mRNA, in Kidney Tubules, Proximal, Cell Line (PMID 30559759)
- [ochratoxin A results in increased positive regulation of histone H3-K9 acetylation] which results in increased expression of CA10 mRNA, in Kidney Tubules, Proximal, Cell Line (PMID 30559759)
- [ochratoxin A results in increased positive regulation of histone H3-K9 acetylation] which results in increased expression of CDKN1A mRNA, in Kidney Tubules, Proximal, Cell Line (PMID 30559759)
- [ochratoxin A results in increased positive regulation of histone H3-K9 acetylation] which results in increased expression of EDN1 mRNA, in Kidney Tubules, Proximal, Cell Line (PMID 30559759)
- [ochratoxin A results in increased positive regulation of histone H3-K9 acetylation] which results in increased expression of GADD45A mRNA, in Kidney Tubules, Proximal, Cell Line (PMID 30559759)
- [ochratoxin A results in increased positive regulation of histone H3-K9 acetylation] which results in increased expression of GPR87 mRNA, in Kidney Tubules, Proximal, Cell Line (PMID 30559759)
- [ochratoxin A results in increased positive regulation of histone H3-K9 acetylation] which results in increased expression of IARS1 mRNA, in Kidney Tubules, Proximal, Cell Line (PMID 30559759)
- [ochratoxin A results in increased positive regulation of histone H3-K9 acetylation] which results in increased expression of ITPKB mRNA, in Kidney Tubules, Proximal, Cell Line (PMID 30559759)
- [ochratoxin A results in increased positive regulation of histone H3-K9 acetylation] which results in increased expression of KCNJ1 mRNA, in Kidney Tubules, Proximal, Cell Line (PMID 30559759)
- [ochratoxin A results in increased positive regulation of histone H3-K9 acetylation] which results in increased expression of LRBA mRNA, in Kidney Tubules, Proximal, Cell Line (PMID 30559759)
- [ochratoxin A results in increased positive regulation of histone H3-K9 acetylation] which results in increased expression of PTGER4 mRNA, in Kidney Tubules, Proximal, Cell Line (PMID 30559759)
- [ochratoxin A results in increased positive regulation of histone H3-K9 acetylation] which results in increased expression of WNT7B mRNA, in Kidney Tubules, Proximal, Cell Line (PMID 30559759)
- ochratoxin A analog results in increased positive regulation of necrotic cell death, in Kidney Tubules, Proximal, Epithelial Cells, Cells, Cultured (PMID 27422291)
- ochratoxin A results in increased positive regulation of necrotic cell death, in Kidney Tubules, Proximal, Epithelial Cells, Cells, Cultured (PMID 27422291)
- ochratoxin A results in increased positive regulation of oxidative stress-induced cell death, in Hepatic Stellate Cells, Cell Line (PMID 35543154)
- ochratoxin A results in increased positive regulation of protein localization to nucleus, in Gastric Mucosa, Cell Line, Transformed (PMID 32835834)
- [ochratoxin A results in increased positive regulation of protein localization to nucleus] which affects the localization of PKM protein, in Gastric Mucosa, Cell Line, Transformed (PMID 32835834)
- Acetylcysteine inhibits the reaction [ochratoxin A results in increased positive regulation of reactive oxygen species biosynthetic process], in Brain, Astrocytes, Cell Line (PMID 38812125)
- ochratoxin A results in increased positive regulation of reactive oxygen species biosynthetic process, in Kidney Tubules, Proximal, Epithelial Cells, Cell Line, Transformed (PMID 34101318)
- ochratoxin A results in increased positive regulation of reactive oxygen species biosynthetic process, in Brain, Astrocytes, Cell Line (PMID 38812125)
- [ochratoxin A results in increased positive regulation of reactive oxygen species biosynthetic process] which results in increased abundance of Reactive Oxygen Species, in Hepatic Stellate Cells, Cell Line (PMID 35543154)
- ochratoxin A results in decreased positive regulation of superoxide dismutase activity, in Leukocytes, Mononuclear, Cells, Cultured (PMID 25532488)
- Quercetin inhibits the reaction [ochratoxin A results in decreased positive regulation of superoxide dismutase activity], in Leukocytes, Mononuclear, Cells, Cultured (PMID 25532488)
- ochratoxin A results in increased protein oxidation, in Leukocytes, Mononuclear, Cells, Cultured (PMID 25532488)
- Quercetin inhibits the reaction [ochratoxin A results in increased protein oxidation], in Leukocytes, Mononuclear, Cells, Cultured (PMID 25532488)
- AHR protein affects the reaction [ochratoxin A results in increased reactive oxygen species biosynthetic process], in Kidney Tubules, Proximal, Cell Line (PMID 30291945)
- [methyl-beta-cyclodextrin co-treated with ochratoxin A] results in increased reactive oxygen species biosynthetic process, in Hep G2 Cells (PMID 26861962)
- N-acetyltryptophan inhibits the reaction [ochratoxin A results in increased reactive oxygen species biosynthetic process], in HEK293 Cells, Intracellular Space (PMID 31678613)
- NR1I2 protein affects the reaction [ochratoxin A results in increased reactive oxygen species biosynthetic process], in Kidney Tubules, Proximal, Cell Line (PMID 30291945)
- ochratoxin A affects reactive oxygen species biosynthetic process, in Kidney Tubules, Proximal, Cell Line (PMID 28286205)
- ochratoxin A results in increased reactive oxygen species biosynthetic process, in Hep G2 Cells (PMID 26861962)
- ochratoxin A results in increased reactive oxygen species biosynthetic process, in Kidney Tubules, Proximal, Cell Line (PMID 30291945)
- ochratoxin A results in increased reactive oxygen species biosynthetic process, in HEK293 Cells, Intracellular Space (PMID 31678613)
- [Gliotoxin co-treated with ochratoxin A] results in increased reactive oxygen species metabolic process, in Neurons, Cell Line, Tumor, Intracellular Space (PMID 39947449)
- [[Gliotoxin co-treated with ochratoxin A] results in increased reactive oxygen species metabolic process] which results in increased abundance of Reactive Oxygen Species, in Neurons, Cell Line, Tumor, Intracellular Space (PMID 39947449)
- ochratoxin A affects reactive oxygen species metabolic process, in HEK293 Cells (PMID 34481902)
- ochratoxin A affects reactive oxygen species metabolic process, in Neurons, Cell Line, Tumor (PMID 34748853)
- ochratoxin A affects reactive oxygen species metabolic process, in Kidney Tubules, Proximal, Epithelial Cells, Cell Line (PMID 36587836)
- [ochratoxin A affects reactive oxygen species metabolic process] which results in decreased abundance of Reactive Oxygen Species, in Neurons, Cell Line, Tumor (PMID 34748853)
- [ochratoxin A affects reactive oxygen species metabolic process] which results in increased abundance of Reactive Oxygen Species, in HEK293 Cells (PMID 34481902)
- [ochratoxin A affects reactive oxygen species metabolic process] which results in increased abundance of Reactive Oxygen Species, in Kidney Tubules, Proximal, Epithelial Cells, Cell Line (PMID 36587836)
- ochratoxin A results in increased reactive oxygen species metabolic process, in Neurons, Cell Line, Tumor, Intracellular Space (PMID 39947449)
- [ochratoxin A results in increased reactive oxygen species metabolic process] which results in increased abundance of Reactive Oxygen Species, in Neurons, Cell Line, Tumor, Intracellular Space (PMID 39947449)
- [Plant Extracts co-treated with ochratoxin A] affects reactive oxygen species metabolic process, in Endothelial Cells, Cell Line, Intracellular Space (PMID 34015425)
- [[Plant Extracts co-treated with ochratoxin A] affects reactive oxygen species metabolic process] which results in decreased abundance of Reactive Oxygen Species, in Endothelial Cells, Cell Line, Intracellular Space (PMID 34015425)
- [Plant Extracts co-treated with ochratoxin A co-treated with Zearalenone] affects reactive oxygen species metabolic process, in Endothelial Cells, Cell Line, Intracellular Space (PMID 34015425)
- [[Plant Extracts co-treated with ochratoxin A co-treated with Zearalenone] affects reactive oxygen species metabolic process] which results in increased abundance of Reactive Oxygen Species, in Endothelial Cells, Cell Line, Intracellular Space (PMID 34015425)
- [Plant Extracts co-treated with ochratoxin A co-treated with Zearalenone co-treated with beauvericin] affects reactive oxygen species metabolic process, in Endothelial Cells, Cell Line, Intracellular Space (PMID 34015425)
- [[Plant Extracts co-treated with ochratoxin A co-treated with Zearalenone co-treated with beauvericin] affects reactive oxygen species metabolic process] which results in increased abundance of Reactive Oxygen Species, in Endothelial Cells, Cell Line, Intracellular Space (PMID 34015425)
- Ursolic Acid inhibits the reaction [[ochratoxin A affects reactive oxygen species metabolic process] which results in increased abundance of Reactive Oxygen Species], in Kidney Tubules, Proximal, Epithelial Cells, Cell Line (PMID 36587836)
- [fumonisin B1 co-treated with ochratoxin A] affects regulation of cell cycle phase transition, in Bone Marrow, Cell Line, Tumor (PMID 37633472)
- Citrinin promotes the reaction [ochratoxin A affects regulation of cell shape], in Kidney Tubules, Proximal, Epithelial Cells, Cell Line (PMID 29673704)
- ochratoxin A affects regulation of cell shape, in Kidney Tubules, Proximal, Cell Line (PMID 28286205)
- ochratoxin A affects regulation of cell shape, in Kidney Tubules, Proximal, Epithelial Cells, Cell Line (PMID 29673704)
- ochratoxin A affects regulation of cellular metabolic process, in Kidney Tubules, Proximal, Cell Line (PMID 30559759)
- [ochratoxin A affects regulation of cellular metabolic process] which affects the abundance of 3-aminoisobutyric acid, in Kidney Tubules, Proximal, Cell Line (PMID 30559759)
- [ochratoxin A affects regulation of cellular metabolic process] which affects the abundance of Phosphoenolpyruvate, in Kidney Tubules, Proximal, Cell Line (PMID 30559759)
- [ochratoxin A affects regulation of cellular metabolic process] which affects the abundance of Putrescine, in Kidney Tubules, Proximal, Cell Line (PMID 30559759)
- [ochratoxin A affects regulation of cellular metabolic process] which affects the abundance of Sucrose, in Kidney Tubules, Proximal, Cell Line (PMID 30559759)
- [ochratoxin A affects regulation of cellular metabolic process] which results in decreased abundance of 5'-methylthioadenosine, in Kidney Tubules, Proximal, Cell Line (PMID 30559759)
- [ochratoxin A affects regulation of cellular metabolic process] which results in decreased abundance of Adenosine, in Kidney Tubules, Proximal, Cell Line (PMID 30559759)
- [ochratoxin A affects regulation of cellular metabolic process] which results in decreased abundance of Adenosine Monophosphate, in Kidney Tubules, Proximal, Cell Line (PMID 30559759)
- [ochratoxin A affects regulation of cellular metabolic process] which results in decreased abundance of Cysteine, in Kidney Tubules, Proximal, Cell Line (PMID 30559759)
- [ochratoxin A affects regulation of cellular metabolic process] which results in decreased abundance of Glycine, in Kidney Tubules, Proximal, Cell Line (PMID 30559759)
- [ochratoxin A affects regulation of cellular metabolic process] which results in decreased abundance of Guanosine, in Kidney Tubules, Proximal, Cell Line (PMID 30559759)
- [ochratoxin A affects regulation of cellular metabolic process] which results in decreased abundance of Pantothenic Acid, in Kidney Tubules, Proximal, Cell Line (PMID 30559759)
- [ochratoxin A affects regulation of cellular metabolic process] which results in decreased abundance of ribose-5-phosphate, in Kidney Tubules, Proximal, Cell Line (PMID 30559759)
- [ochratoxin A affects regulation of cellular metabolic process] which results in decreased abundance of Spermidine, in Kidney Tubules, Proximal, Cell Line (PMID 30559759)
- [ochratoxin A affects regulation of cellular metabolic process] which results in decreased abundance of Succinic Acid, in Kidney Tubules, Proximal, Cell Line (PMID 30559759)
- [ochratoxin A affects regulation of cellular metabolic process] which results in decreased abundance of Uracil, in Kidney Tubules, Proximal, Cell Line (PMID 30559759)
- [ochratoxin A affects regulation of cellular metabolic process] which results in increased abundance of 3-phosphoglycerate, in Kidney Tubules, Proximal, Cell Line (PMID 30559759)
- [ochratoxin A affects regulation of cellular metabolic process] which results in increased abundance of 6-phosphogluconic acid, in Kidney Tubules, Proximal, Cell Line (PMID 30559759)
- [ochratoxin A affects regulation of cellular metabolic process] which results in increased abundance of Amino Acids, in Kidney Tubules, Proximal, Cell Line (PMID 30559759)
- [ochratoxin A affects regulation of cellular metabolic process] which results in increased abundance of Citric Acid, in Kidney Tubules, Proximal, Cell Line (PMID 30559759)
- [ochratoxin A affects regulation of cellular metabolic process] which results in increased abundance of Fructose, in Kidney Tubules, Proximal, Cell Line (PMID 30559759)
- [ochratoxin A affects regulation of cellular metabolic process] which results in increased abundance of fumaric acid, in Kidney Tubules, Proximal, Cell Line (PMID 30559759)
- [ochratoxin A affects regulation of cellular metabolic process] which results in increased abundance of gluconic acid, in Kidney Tubules, Proximal, Cell Line (PMID 30559759)
- [ochratoxin A affects regulation of cellular metabolic process] which results in increased abundance of Glucose, in Kidney Tubules, Proximal, Cell Line (PMID 30559759)
- [ochratoxin A affects regulation of cellular metabolic process] which results in increased abundance of Glucose-6-Phosphate, in Kidney Tubules, Proximal, Cell Line (PMID 30559759)
- [ochratoxin A affects regulation of cellular metabolic process] which results in increased abundance of Hypoxanthine, in Kidney Tubules, Proximal, Cell Line (PMID 30559759)
- [ochratoxin A affects regulation of cellular metabolic process] which results in increased abundance of Ketoglutaric Acids, in Kidney Tubules, Proximal, Cell Line (PMID 30559759)
- [ochratoxin A affects regulation of cellular metabolic process] which results in increased abundance of Lactic Acid, in Kidney Tubules, Proximal, Cell Line (PMID 30559759)
- [ochratoxin A affects regulation of cellular metabolic process] which results in increased abundance of Lactose, in Kidney Tubules, Proximal, Cell Line (PMID 30559759)
- [ochratoxin A affects regulation of cellular metabolic process] which results in increased abundance of malic acid, in Kidney Tubules, Proximal, Cell Line (PMID 30559759)
- [ochratoxin A affects regulation of cellular metabolic process] which results in increased abundance of Maltose, in Kidney Tubules, Proximal, Cell Line (PMID 30559759)
- [ochratoxin A affects regulation of cellular metabolic process] which results in increased abundance of Orotic Acid, in Kidney Tubules, Proximal, Cell Line (PMID 30559759)
- [ochratoxin A affects regulation of cellular metabolic process] which results in increased abundance of Ribose, in Kidney Tubules, Proximal, Cell Line (PMID 30559759)
- [ochratoxin A affects regulation of cellular metabolic process] which results in increased abundance of ribulose 5-phosphate, in Kidney Tubules, Proximal, Cell Line (PMID 30559759)
- [ochratoxin A affects regulation of cellular metabolic process] which results in increased abundance of Trehalose, in Kidney Tubules, Proximal, Cell Line (PMID 30559759)
- [ochratoxin A affects regulation of cellular metabolic process] which results in increased abundance of Uridine Monophosphate, in Kidney Tubules, Proximal, Cell Line (PMID 30559759)
- [ochratoxin A affects regulation of cellular metabolic process] which results in increased abundance of Xanthine, in Kidney Tubules, Proximal, Cell Line (PMID 30559759)
- ochratoxin A affects regulation of histone H3-K9 acetylation, in Kidney Tubules, Proximal, Cell Line (PMID 30559759)
- [ochratoxin A affects regulation of histone H3-K9 acetylation] which affects the expression of EIF2S2 mRNA, in Kidney Tubules, Proximal, Cell Line (PMID 30559759)
- N-acetyltryptophan inhibits the reaction [ochratoxin A affects regulation of mitochondrial membrane potential], in HEK293 Cells, Mitochondria (PMID 31678613)
- ochratoxin A affects regulation of mitochondrial membrane potential, in Hep G2 Cells (PMID 26861962)
- ochratoxin A affects regulation of mitochondrial membrane potential, in T-Lymphocytes, Cell Line, Tumor (PMID 27193732)
- ochratoxin A affects regulation of mitochondrial membrane potential, in Neutrophils (PMID 27597255)
- ochratoxin A affects regulation of mitochondrial membrane potential, in Astrocytes, Cell Line, Transformed, Mitochondria (PMID 31154016)
- ochratoxin A affects regulation of mitochondrial membrane potential, in HEK293 Cells, Mitochondria (PMID 31678613, 34481902)
- [methyl-beta-cyclodextrin co-treated with ochratoxin A] results in decreased superoxide dismutase activity, in Hep G2 Cells (PMID 26861962)
- ochratoxin A results in decreased superoxide dismutase activity, in Hep G2 Cells (PMID 26861962)
- ochratoxin A results in decreased tricarboxylic acid cycle, in Gastric Mucosa, Cell Line, Transformed (PMID 32835834)
